Ap2s1 (MGI:MGI:2141861)
Organism: Mus musculus
Type: Gene Ontology causal activity model

Other statements:
- Ap2s1 (part of AP-2 adaptor complex) [sequence orthology: GO_REF:0000008]